Organism: Nitrosococcus oceani (strain ATCC 19707 / BCRC 17464 / JCM 30415 / NCIMB 11848 / C-107)

Sub-pathway: glycine from L-serine
Step 1 of 1: Serine hydroxymethyltransferase, gene glyA (Noc_2027), UniProt Q3J9K8, EC 2.1.2.1
  (6R)-5,10-methylene-5,6,7,8-tetrahydrofolate + glycine + H2O = (6S)-5,6,7,8-tetrahydrofolate + L-serine [RHEA:15481]
  Cofactors: pyridoxal 5'-phosphate
  Location: Cytoplasm
  Function: Catalyzes the reversible interconversion of serine and glycine with tetrahydrofolate (THF) serving as the one-carbon carrier. This reaction serves as the major source of one-carbon groups required for the biosynthesis of purines, thymidylate, methionine, and other important biomolecules. Also exhibits THF-independent aldolase activity toward beta-hydroxyamino acids, producing glycine and aldehydes, via a retro-aldol mechanism.
  Evidence for the pathway: by sequence model

Pathway: glycine biosynthesis (amino-acid biosynthesis) in Nitrosococcus oceani (strain ATCC 19707 / BCRC 17464 / JCM 30415 / NCIMB 11848 / C-107).
